Text mining of the figure suggests these Homo sapiens genes: IL18, CUX1, CYTIP, CRTAP, STS, PYCARD

Caption: Once L. monocytogenes accesses the cytosol it is rarely exposed to extracellular host defenses, as such, detection by cytosolic innate immune sensors is likely critical for combating infection. Likewise, as L. monocytogenes must access the cytosol to cause to disease, avoidance or direct inhibition of the cytosolic innate immune system is likely critical for L. monocytogenes’ virulence. Indeed, multiple cytosolic innate immune pathways have been demonstrated to recognize L. monocytogenes infection (reviewed in ). Briefly, peptidoglycan fragments of L. monocytogenes can activate nucleotide binding oligomerization domain (NOD) proteins leading to phosphorylation of p38 mitogen-activated protein kinase (MAPK) and transcription factor NF-κB activation further leading to inflammatory cytokine production (; ). Further, NOD signaling can synergize with interferon (IFN) signaling to enhance the host innate response (), although it should be noted that type I IFN induction has been shown to inversely correlate with host protection (; ; ). More recently, cyclic-di-nucleotides secreted by L. monocytogenes have been shown to be recognized by the STING/IRF3 pathway resulting in the production of type I IFNs (; ). Additionally, as will be highlighted in this chapter, L. monocytogenes has been reported to activate the inflammasome through a variety of receptors, ultimately resulting in activation of Caspase-1 (). Caspase-1 activation leads to an inflammatory cell death, pyroptosis, release of the pro-inflammatory cytokines IL-1β and IL-18, and the production and release of lipid mediators known as eicosanoids (). The engagement of these innate pathways resulting in the production of pro-inflammatory cytokines and recruitment of innate immune cells is hypothesized to be critical in the development of adaptive immunity.
Paper: Listeria monocytogenes and the inflammasome: from cytosolic bacteriolysis to tumor immunotherapy. Erin Theisen, et al. Curr Top Microbiol Immunol. ;397:133-160. PMC5027901, F2
Pathway figure: Listeria monocytogenes and the inflammasome: from cytosolic bacteriolysis to tumor immunotherapy
